KIP1 (SGD:S000000159)
GO-CAM causal activity model. Organism: Saccharomyces cerevisiae S288C.

Annotated activities:
- KIP1 has microtubule motor activity [PMID 1618910]
- KIP1 acts in mitotic sister chromatid segregation [PMID 7860634]
- KIP1 acts in mitotic spindle assembly [PMID 9813090]
- KIP1 acts in microtubule depolymerization [PMID 19041752]
- KIP1 acts causally upstream of or within centromere clustering (part of mitotic metaphase) [PMID 16533946]
- KIP1 acts in mitotic spindle elongation [PMID 9813090]
- KIP1 acts in 2-micrometer plasmid partitioning [PMID 19364922]
- KIP1 acts in initial mitotic spindle pole body separation [PMID 1618910]
Other statements:
- KIP1 (active in kinetochore) [PMID 16533946]
- KIP1 (active in mitotic spindle polar microtubule) [PMID 16533946]
- KIP1 (located in nucleus) [PMID 22842922]
- KIP1 (located in spindle microtubule) [PMID 1618910]
- KIP1 (part of kinesin complex) [PMID 9153752]